(S,S)-2-(9Z-octadecenoyl)-sn-glycero-1-phospho-(2'-(9Z-octadecenoyl)-1'-sn-glycerol) + H2O = (S,S)-2-(9Z-octadecenoyl)-sn-glycero-1-phospho-(1'-sn-glycerol) + (9Z)-octadecenoate + H(+)
Rhea reaction RHEA:55716

Left side:
- (S,S)-2-(9Z-octadecenoyl)-sn-glycero-1-phospho-(2'-(9Z-octadecenoyl)-1'-sn-glycerol) [(S,S)-bis-(2-oleoylglycero)-1-phosphate(1−)]: CHEBI:139156; formula C42H78O10P, charge -1; SMILES CCCCCCCC/C=C\CCCCCCCC(=O)O[C@@H](CO)COP(=O)([O-])OC[C@H](CO)OC(=O)CCCCCCC/C=C\CCCCCCCC
- H2O [water]: CHEBI:15377; formula H2O, charge 0; SMILES O
Right side:
- (S,S)-2-(9Z-octadecenoyl)-sn-glycero-1-phospho-(1'-sn-glycerol) [(S,S)-2-oleoylglycero-1-phospho-1'-glycerol(1−)]: CHEBI:139157; formula C24H46O9P, charge -1; SMILES CCCCCCCC/C=C\CCCCCCCC(=O)O[C@@H](CO)COP(=O)([O-])OC[C@@H](O)CO
- (9Z)-octadecenoate [oleate]: CHEBI:30823; formula C18H33O2, charge -1; SMILES CCCCCCCC/C=C\CCCCCCCC(=O)[O-]
- H(+) [hydron]: CHEBI:15378; formula H, charge 1; SMILES [H+]
Reaction SMILES (left to right): CCCCCCCC/C=C\CCCCCCCC(=O)O[C@@H](CO)COP(=O)([O-])OC[C@H](CO)OC(=O)CCCCCCC/C=C\CCCCCCCC.[H]O[H]>>CCCCCCCC/C=C\CCCCCCCC(=O)O[C@@H](CO)COP(=O)([O-])OC[C@@H](O)CO.CCCCCCCC/C=C\CCCCCCCC(=O)[O-].[H+]
Status: approved, chemically balanced.

Enzymes curated in Swiss-Prot (6 proteins, 5 organisms):
- Mus musculus (Mouse): Abhd6, Monoacylglycerol lipase ABHD6 (Q8R2Y0; physiological direction left-to-right; experimental; PMID:26491015)
- Bos taurus (Bovine): ABHD6, Monoacylglycerol lipase ABHD6 (Q1LZ86; physiological direction left-to-right; by similarity)
- Homo sapiens (Human): ABHD6, Monoacylglycerol lipase ABHD6 (Q9BV23; physiological direction left-to-right; by similarity)
- Rattus norvegicus (Rat): Abhd6, Monoacylglycerol lipase ABHD6 (Q5XI64; physiological direction left-to-right; by similarity)
- Xenopus laevis (African clawed frog): abhd6-a, Monoacylglycerol lipase abhd6-A (Q6GLL2; physiological direction left-to-right; by similarity); abhd6-b, Monoacylglycerol lipase abhd6-B (Q7SY73; physiological direction left-to-right; by similarity)

Literature: PMID:38857781, PMID:26491015
